Organism: Homo sapiens
Source: CollecTRI2
Regulator class: candidate transcription cofactor
Content: signed links from curated resources and from text mining of abstracts (ExTRI2); counts in brackets are statements of an increase or a decrease

Activated targets (1):
- NKX6-3 (NK6 homeobox 3): ExTRI2; PMID 30308041

Repressed targets (2):
- MSX1 (msh homeobox 1): ExTRI2; PMID 27322685
- MEIS2 (Meis homeobox 2): ExTRI2; PMID 30190278

Targets with no sign in the literature, given a positive sign by the database's default rules (2):
- NODAL (nodal growth differentiation factor): ExTRI2; PMID 32130724
- AUTS2 (activator of transcription and developmental regulator AUTS2): ExTRI2; PMID 30953002

Regulator: PCGF5 (polycomb group ring finger 5)
